FTO
Organism: Homo sapiens
Identifier: Q9C0B1
Protein name: Alpha-ketoglutarate-dependent dioxygenase FTO

Regulation collected from pathway and interaction resources:
- CSNK2A1 (Casein kinase II subunit alpha) acts on FTO [PhosphoSite; PMID 32268083]
- AR (Androgen receptor) regulates transcription of FTO [ARACNe-GTEx, HTRIdb, ReMap, DoRothEA confidence C; PMID 20610535]
- CEBPA (CCAAT/enhancer-binding protein alpha) induces transcription of FTO [PAZAR, ReMap, SIGNOR, DoRothEA confidence B; PMID 24877091]
- CUX1 (Homeobox protein cut-like 1) induces transcription of FTO [ARACNe-GTEx, ReMap, TRRUST, DoRothEA confidence B; PMID 23341774]
- CUX1 (Protein CASP) induces transcription of FTO [ARACNe-GTEx, ReMap, TRRUST, DoRothEA confidence B; PMID 23341774]
- FOXA2 (Hepatocyte nuclear factor 3-beta) represses transcription of FTO [ExTRI, Pavlidis2021, ReMap, DoRothEA confidence D; PMID 23236435]
- FOXP3 (Forkhead box protein P3) regulates transcription of FTO [HTRIdb; PMID 20554955]
- STAT3 (Signal transducer and activator of transcription 3) induces transcription of FTO [ExTRI, NTNU.Curated, ReMap, DoRothEA confidence D; PMID 24345215]
- hsa-miR-607 targets the mRNA of FTO [miRTarBase; PMID 33879631]
- Small molecules without a cited paper, each acts on FTO: 667490 [CancerDrugsDB]
- Phosphorylation at Thr150 by CSNK2A1 [PhosphoSite]

Intercellular roles and location: intracellular